B-cell receptor CD22 (gene CD22, UniProt P20273, HMDBP14330); also called B-lymphocyte cell adhesion molecule, Sialic acid-binding Ig-like lectin 2, T-cell surface antigen Leu-14, BL-CAM, Siglec-2

Organism: Homo sapiens
Specific function: Mediates B-cell B-cell interactions. May be involved in the localization of B-cells in lymphoid tissues. Binds sialylated glycoproteins; one of which is CD45. Preferentially binds to alpha-2,6-linked sialic acid. The sialic acid recognition site can be masked by cis interactions with sialic acids on the same cell surface. Upon ligand induced tyrosine phosphorylation in the immune response seems to be involved in regulation of B-cell antigen receptor signaling. Plays a role in positive regulation through interaction with Src family tyrosine kinases and may also act as an inhibitory receptor by recruiting cytoplasmic phosphatases via their SH2 domains that block signal transduction through dephosphorylation of signaling molecules.
Domains: C2-set_2 (PF08205), Ig_2 (PF13895)

Pathways
B cell receptor signaling pathway (map04662); Cell adhesion molecules (map04514); Hematopoietic cell lineage (map04640)

Gene Ontology
Biological process: negative regulation of B cell receptor signaling pathway; regulation of endocytosis; B cell activation; regulation of immune response; cell adhesion; negative regulation of calcium-mediated signaling; negative regulation of immunoglobulin production; regulation of B cell proliferation
Cellular component: neuronal cell body membrane; recycling endosome; integral to membrane; cytoplasm; early endosome; extracellular vesicular exosome; plasma membrane; external side of plasma membrane; integral to plasma membrane; cell surface
Molecular function: IgM binding; CD4 receptor binding; protein phosphatase binding; receptor binding; carbohydrate binding; sialic acid binding

References
PMID 15489334, PMID 15057824, PMID 1985119, PMID 8496602, PMID 1691828, PMID 10079291, PMID 8463235, PMID 7618087, PMID 8647200, PMID 8627166, PMID 9143697, PMID 25218447